# Phosphoenolpyruvate-protein phosphotransferase ptsP (ptsP, PA0337); also called Enzyme I-Ntr, Phosphotransferase system, enzyme I

Organism: Pseudomonas aeruginosa PAO1
Location: Cytoplasm (Probable)
General function: Involved in protein binding
Specific function: Component of the phosphoenolpyruvate-dependent nitrogen- metabolic phosphotransferase system (nitrogen-metabolic PTS), that seems to be involved in regulating nitrogen metabolism. Enzyme I- Ntr transfers the phosphoryl group from phosphoenolpyruvate (PEP) to the phosphoryl carrier protein (NPr). Could function in the transcriptional regulation of sigma-54 dependent operons in conjunction with the NPr (ptsO) and EIIA-Ntr (ptsN) proteins

## Pathways
Phosphotransferase system (PTS) (pae02060)

## Gene Ontology
Component: cell part; cytoplasm; intracellular part
Function: catalytic activity; cation transmembrane transporter activity; cation:sugar symporter activity; ion transmembrane transporter activity; phosphoenolpyruvate-protein phosphotransferase activity; phosphotransferase activity, nitrogenous group as acceptor; solute:cation symporter activity; substrate-specific transmembrane transporter activity; sugar:hydrogen symporter activity; transferase activity; transferase activity, transferring phosphorus-containing groups; transmembrane transporter activity; transporter activity
Process: carbohydrate transport; cellular metabolic process; establishment of localization; metabolic process; phosphate metabolic process; phosphoenolpyruvate-dependent sugar phosphotransferase system; phosphorus metabolic process; phosphorylation; transport